tRNA charging pathway

Organism: Mus musculus
Source: MouseCyc (gene list; steps from MetaCyc)

Identifier: TRNA-CHARGING-PWY
Pathway class: Aminoacyl-tRNA Charging; Metabolic Clusters
Expected taxonomic range: Eukaryota; Bacteria; Archaea
References: PMID 24936059, 12130657, 16054140, 16427818, 17889423, 8797857, 10572925, 342244, 22831759, 3881255, 776674, 2693216, 2009959, 1425658, 4551738, 11237602, 11686711, 9480772, 16606699, 1097064

Summary (from the reference record of this pathway):
This pathway groups together all Escherichia coli tRNA charging reactions.

Steps:
1. initiator tRNAMet + L-methionine + ATP => an L-methionyl-[initiator tRNAMet] + diphosphate + AMP (EC 6.1.1.10; RXN-16165)
2. a tRNAGly + glycine + ATP => a glycyl-[tRNAGly] + diphosphate + AMP (EC 6.1.1.14; GLYCINE--TRNA-LIGASE-RXN)
3. a tRNAHis + L-histidine + ATP => an L-histidyl-[tRNAHis] + diphosphate + AMP (EC 6.1.1.21; HISTIDINE--TRNA-LIGASE-RXN)
4. a tRNALys + L-lysine + ATP => an L-lysyl-[tRNALys] + diphosphate + AMP (EC 6.1.1.6; LYSINE--TRNA-LIGASE-RXN)
5. elongator tRNAMet + L-methionine + ATP => an L-methionyl-[elongator tRNAMet] + diphosphate + AMP (EC 6.1.1.10; METHIONINE--TRNA-LIGASE-RXN)
6. a tRNAPhe + L-phenylalanine + ATP => an L-phenylalanyl-[tRNAPhe] + diphosphate + AMP (EC 6.1.1.20; PHENYLALANINE--TRNA-LIGASE-RXN)
7. a tRNAPro + L-proline + ATP => an L-prolyl-[tRNAPro] + diphosphate + AMP (EC 6.1.1.15; PROLINE--TRNA-LIGASE-RXN)
8. a tRNAser + L-serine + ATP => an L-seryl-[tRNAser] + diphosphate + AMP (EC 6.1.1.11; SERINE--TRNA-LIGASE-RXN)
9. a tRNAThr + L-threonine + ATP => an L-threonyl-[tRNAThr] + diphosphate + AMP (EC 6.1.1.3; THREONINE--TRNA-LIGASE-RXN)
10. a tRNATrp + L-tryptophan + ATP => AMP + diphosphate + an L-tryptophanyl-[tRNATrp] (EC 6.1.1.2; TRYPTOPHAN--TRNA-LIGASE-RXN)
11. a tRNATyr + L-tyrosine + ATP => an L-tyrosyl-[tRNATyr] + diphosphate + AMP (EC 6.1.1.1; TYROSINE--TRNA-LIGASE-RXN)
12. tRNAasp + L-aspartate + ATP => an L-aspartyl-[tRNAasp] + diphosphate + AMP (EC 6.1.1.23, 6.1.1.12; ASPARTATE--TRNA-LIGASE-RXN)
13. tRNAAsn + L-asparagine + ATP => an L-asparaginyl-[tRNAAsn] + diphosphate + AMP (EC 6.1.1.22; ASPARAGINE--TRNA-LIGASE-RXN)
14. a tRNAAla + L-alanine + ATP => an L-alanyl-[tRNAAla] + diphosphate + AMP (EC 6.1.1.7; ALANINE--TRNA-LIGASE-RXN)
15. a tRNAVal + L-valine + ATP => an L-valyl-[tRNAVal] + diphosphate + AMP (EC 6.1.1.9; VALINE--TRNA-LIGASE-RXN)
16. a tRNALeu + L-leucine + ATP => an L-leucyl-[tRNALeu] + diphosphate + AMP (EC 6.1.1.4; LEUCINE--TRNA-LIGASE-RXN)
17. a tRNAIle + L-isoleucine + ATP => an L-isoleucyl-[tRNAIle] + diphosphate + AMP (EC 6.1.1.5; ISOLEUCINE--TRNA-LIGASE-RXN)
18. a tRNAglu + L-glutamate + ATP => an L-glutamyl-[tRNAGlu] + diphosphate + AMP (EC 6.1.1.17; GLURS-RXN)
19. a tRNAGln + L-glutamine + ATP => an L-glutaminyl-[tRNAGln] + diphosphate + AMP (EC 6.1.1.18; GLUTAMINE--TRNA-LIGASE-RXN)
20. a tRNACys + L-cysteine + ATP => an L-cysteinyl-[tRNACys] + diphosphate + AMP (EC 6.1.1.16; CYSTEINE--TRNA-LIGASE-RXN)
21. a tRNAArg + L-arginine + ATP => an L-arginyl-[tRNAArg] + diphosphate + AMP (EC 6.1.1.19; ARGININE--TRNA-LIGASE-RXN)

Genes (63): Rars2, Rars1, Cars1, Cars2, Qars1, Qrsl1, Ears2, Iars2, Iars1, Lars2, Ptprf, Vars2, Vars1, Aars1, Aars2, Aarsd1, Nars2, Nars1, Dars2, Dars1, Yars1, Yars2, Wars2, Wars1, Tars2, Tars1, Tars3, Sars1, Sars2, Eprs1, Pars2, Farsb, Farsa, Fars2, Mars2, Mars1, Kars1, Hars2, Hars1, Gars1, mt-Tg, mt-Th, mt-Tk, mt-Tm, Trm1, Trp2, mt-Tp, mt-Ts2, mt-Ts1, mt-Tt, mt-Ty, mt-Tn, mt-Td, mt-Ta, mt-Tv, mt-Tl2, mt-Tl1, mt-Ti, mt-Tq, mt-Te, n-TCgca40, mt-Tc, mt-Tr
